Organism: Homo sapiens

Receptors in cell-cell communication lists:
- CX3CR1 (CX3C chemokine receptor 1): listed by Baccin 2019 (via LIANA), CellCall (via LIANA), CellChatDB (via LIANA), CellChatDB v2, CellPhoneDB (via LIANA), CellPhoneDB v5, CellTalkDB, Cellinker (via LIANA), ConnectomeDB2025, EMBRACE (via LIANA), Guide to Pharmacology (via LIANA), HPMR (via LIANA), ICELLNET (via LIANA), ICELLNET v2, Kirouac 2010 (via LIANA), LIANA consensus, LRdb, NicheNet v1, NicheNet v2, OmniPath ligrecextra, Pavlicev 2017, Qiao 2014, Ramilowski 2015, connectomeDB2020, iTALK; CX3C signalling; secreted signaling; KEGG: hsa04060; Signaling by Chemokines; ligand-receptor; Chemokine: CX3C; secreted ligand; literature supported; stimulation; cytokine; PMID 24218476, 22633458, 10699158, 11432858, 14607932, 9931005, 9390561, 23125415, 10488147, 28389721, 16189514
- ITGB3 (Integrin beta-3): listed by ConnectomeDB2025, LIANA consensus, NicheNet v1, NicheNet v2, connectomeDB2020; secreted ligand; predicted; PMID 24789099, 23125415
- ITGAV (Integrin alpha-V): listed by ConnectomeDB2025, LIANA consensus, NicheNet v2, connectomeDB2020; secreted ligand; PMID 24789099, 23125415
- ITGB1 (Integrin beta-1): listed by ConnectomeDB2025, NicheNet v1, NicheNet v2; predicted; PMID 23125415
- ITGA4 (Integrin alpha-4): listed by ConnectomeDB2025, NicheNet v2; PMID 23125415
- ITGA4+ITGB1: listed by Baccin 2019 (via LIANA)
- ITGAV+ITGB3: listed by Baccin 2019 (via LIANA)
- ITGB2 (Integrin beta-2): listed by NicheNet v1; predicted
- ITGB4 (Integrin beta-4): listed by NicheNet v1; predicted

Ligand: CX3CL1
Protein name: Fractalkine